Therapeutic small-molecules target inhibitor of apoptosis proteins in cancers with deregulation of extrinsic and intrinsic cell death pathways
Therapeutic small-molecules target inhibitor of apoptosis proteins in cancers with deregulation of extrinsic and intrinsic cell death pathways. Adeeb Derakhshan, et al. Clin Cancer Res. ;23(6):1379-1387. PMC5354945, F2

The absence of cellular inhibitor of apoptosis proteins (c-IAPs) results in the activation of cell death pathways. Activation of tumor necrosis factor receptor 1 (TNFR1) by its ligand tumor necrosis factor α (TNFα) results in formation of a complex consisting of Fas-associated via death domain (FADD), receptor-interacting protein 1 (RIP1), and caspase-8, which leads to downstream apoptosis. Should caspase-8 be absent, necroptosis is triggered through a FADD, RIP1, and RIP3 intermediary that results in activation of the mixed lineage kinase domain-like (MLKL) protein. c-IAPs also upregulate canonical NF-κB signaling while concurrently downregulating non-canonical NF-κB pathway activation. In canonical NF-κB signaling, binding of TNFR1 by TNFα results in the recruitment of adaptor proteins TNF receptor 1-associated via death domain (TRADD) and TNF receptor-associated factor 2 (TRAF2) to TNFR1. In turn, RIP1 and c-IAP1/2 are recruited to the activated complex. c-IAP ubiquitination of RIP1 leads to the creation of a binding platform for TGFβ-activated kinase 1 (TAK1), TAK1 binding protein (TAB), and the inhibitor of NF-κB (IκB) kinase (IKK) complex. IKKβ is subsequently activated via phosphorylation and itself phosphorylates the inhibitory NF-κB subunit (IκB), leading to its degradation. This frees the NF-κB subunits p50 and RELA and allows their translocation to the nucleus. In the non-canonical NF-κB pathway, c-IAPs work to keep levels of NF-κB-inducing kinase (NIK) constitutively low. Acting as part of a cytoplasmic complex in concordance with TRAF2 and TRAF3, c-IAPs continuously ubiquitinate NIK, marking it for proteasomal degradation. Depletion of c-IAPs through the use of second mitochondria-derived activator of caspases (SMAC) mimetics allows for a buildup of NIK to occur. This results in NIK-mediated phosphorylation of IKKα, which then phosphorylates the inactive NF-κB subunit p100 and leads to its partial proteasomal degradation. As a result, the active NF-κB subunit p52 is generated and translocates to the nucleus along with RELB to activation gene transcription.

Possible Homo sapiens genes, matched automatically to the figure's text: CD40, TRAF2, TRAF3, FADD, TRADD, MLKL, CASP3, RELB, RELA
Possible Mus musculus genes, matched automatically to the figure's text: Cd40, Traf2, Traf3, Fadd, Tradd, Hap1, Mlkl, Lap2, Relb, Rela
